A KEGG ortholog group

Reactions catalysed:
  Ethylbenzene + Oxygen + NADH + H+ <=> cis-1,2-Dihydro-3-ethylcatechol + NAD+ (R05440)

Pathways:
  Ethylbenzene degradation (map00642)
  Metabolic pathways (map01100)
  Microbial metabolism in diverse environments (map01120)
  Degradation of aromatic compounds (map01220)

Functional classification:
  Enzymes > 1. Oxidoreductases > 1.14  Acting on paired donors, with incorporation or reduction of molecular oxygen > 1.14.12  With NADH or NADPH as one donor, and incorporation of two atoms of oxygen into the other donor > 1.14.12.-

The ortholog described above: ethylbenzene dioxygenase subunit beta
KEGG ortholog K14749
Symbol: etbAb
EC: 1.14.12.-

Cross-references:
  RN: R05440
  GO: 0018614

References:
  Iwasaki T et al. Multiple-subunit genes of the aromatic-ring-hydroxylating dioxygenase play an active role in biphenyl and polychlorinated biphenyl degradation in Rhodococcus sp. strain RHA1. Appl Environ Microbiol 72:5396-402 (2006) doi:10.1128/AEM.00298-06
  Robrock KR et al. Biphenyl and ethylbenzene dioxygenases of Rhodococcus jostii RHA1 transform PBDEs. Biotechnol Bioeng 108:313-21 (2011) doi:10.1002/bit.22952
  Goncalves ER et al. Transcriptomic assessment of isozymes in the biphenyl pathway of Rhodococcus sp. strain RHA1. Appl Environ Microbiol 72:6183-93 (2006) doi:10.1128/AEM.00947-06
